tRNA-uridine34 (cpd28589) in ModelSEED biochemistry

formula C9H10N2O12P2R2, charge -2; SMILES *OP(=O)([O-])OC[C@H]1O[C@@H](n2ccc(=O)[nH]c2=O)[C@H](O)[C@@H]1OP(=O)([O-])O*

Synonyms: a tRNA uridine34; a uridine34 in tRNA

MetaCyc tRNA-uridine34

Consumed in:
- ATP + 2 H+ + TusE-S-sulfanylcysteine + tRNA-uridine34 <=> PPi + AMP + TusE-L-cysteine + tRNA-2-thiouridine34 (rxn26002)
- H2O + ATP + tRNA-uridine34 + SAMP-C-Terminal-thiol <=> PPi + AMP + H+ + N-Alkylglycine + tRNA-2-thiouridine34 (rxn41177, EC 2.8.1.13)
- ATP + Donor-H2 + TusE-S-sulfanylcysteine + tRNA-uridine34 <=> PPi + AMP + H+ + Acceptor + TusE-L-cysteine + tRNA-2-thiouridine34 (rxn46759)
- H2O + Glycine + GTP + Acceptor + METHYLENE-THF-GLU-N + tRNA-uridine34 <=> Phosphate + GDP + 2 H+ + 5-carbo-me-ami-me-ur-34-tRNALeu + Donor-H2 + DIHYDROFOLATE-GLU-N (rxn47418)
- ATP + C15812 + Donor-H2 + tRNA-uridine34 <=> PPi + AMP + H+ + Acceptor + PROT-CYS + tRNA-2-thiouridine34 (rxn48300)
- ATP + Donor-H2 + Persulfurated-L-cysteine-desulfurases + tRNA-uridine34 <=> PPi + AMP + H+ + Acceptor + L-Cysteine-Desulfurases + tRNA-2-thiouridine34 (rxn58609)
- O2 + 2 tRNA-uridine34 <=> 2 5-HYDROXYU34-TRNA (rxn60702)